(2S)-3-sulfopropanediol dehydratase
Rhea reaction RHEA:68600

Enzyme classification: EC 4.2.1.177, (2S)-3-sulfopropanediol dehydratase
Equation: (2S)-3-sulfopropanediol = 3-oxopropane-1-sulfonate + H2O
Left side:
- (2S)-3-sulfopropanediol [(2S)-3-sulfopropanediol(1−)]: CHEBI:176527; formula C3H7O5S, charge -1; SMILES O=S(=O)([O-])C[C@@H](O)CO
Right side:
- 3-oxopropane-1-sulfonate: CHEBI:176528; formula C3H5O4S, charge -1; SMILES O=CCCS(=O)(=O)[O-]
- H2O [water]: CHEBI:15377; formula H2O, charge 0; SMILES O
Reaction SMILES (left to right): O=S(=O)([O-])C[C@@H](O)CO>>[H]C(=O)CCS(=O)(=O)[O-].[H]O[H]
Status: approved, chemically balanced.
Cross-references: MetaCyc RXN-22109; KEGG R12762

Enzymes curated in Swiss-Prot (1 proteins, 1 organisms):
- Klebsiella oxytoca: hpfG, (2S)-3-sulfopropanediol dehydratase (A0A318FL05; physiological direction left-to-right; experimental; PMID:32571930)

Literature: PMID:32571930
